Regulator: tryptophan
Type: small molecule
Organism: Homo sapiens
Identifier: CHEBI:27897

Targets:
1. tryptophan (small molecule) up-regulates the quantity of AminoAcids (stimulus). PMID 29259120
2. tryptophan (small molecule) up-regulates the quantity of Trp-tRNA(Trp) (small molecule) as its precursor. PMID 14660560